Caption: We speculate a possible metabolic response analysis of three differential metabolites, in which an increase of glyceric acid and L-aspartic acid may indicate an acceleration of glycolysis and TCA cycle, and functional analysis of differential metabolites also illustrates this speculated (KO2147, KO0131). In addition, tyrosine is decomposed into dopamine and p-hydroxyphenylpyruvate, Eggerthella lenta can convert dopamine to m-tyramine, p-hydroxyphenylpyruvate is oxidized to p-hydroxyphenylacetic. Eggerthella lenta and p-hydroxyphenylpyruvate was significantly increased in A53T monkeys. G-3-P: oxidation of plyeradehyde-3-phosphate, 1,3-BPG: 1,3-triglyceric acid diphosphate, 3-PG: 3-phosphoglycerate. Yellow: metabolites, microbiota, KO increased significantly in A53T monkeys.
Paper: Gut microbiota and metabolites of α-synuclein transgenic monkey models with early stage of Parkinson’s disease. Yaping Yan, et al. NPJ Biofilms Microbiomes. 2021;7:69. PMC8413421, F5
Pathway figure: Metabolic pathway analysis
